OptFlux repository model iAL1006: Amino sugar and nucleotide sugar metabolism
Organism: an organism that the file does not name
19 reactions and 17 genes.

reaction | equation | compartment | EC | gene rule | PMID
r0321: [1,4-(N-Acetyl-beta-D-glucosaminyl)]n glycanohydrolase | chitin_C8H13NO5 + H2O_H2O => N-acetyl-D-glucosamine_C8H15NO6 | extracellular | 3.2.1.14 | Pc13g00130 or Pc13g09520 | -
r0328: alpha-L-arabinan arabinofuranohydrolase | H2O_H2O + alpha-L-arabinan_C5H8O4 => L-arabinose_C5H10O5 | extracellular | 3.2.1.55 | - | -
r0329: N-acetyl-D-glucosamine 1-phosphate 1,6-phosphomutase | N-acetyl-D-glucosamine 1-phosphate_C8H16NO9P <=> N-acetyl-D-glucosamine 6-phosphate_C8H16NO9P | cytosol | 5.4.2.3 | Pc12g16040 | -
r0322: N-acetyl-D-glucosamine-6-phosphate amidohydrolase | H2O_H2O + N-acetyl-D-glucosamine 6-phosphate_C8H16NO9P => D-glucosamine 6-phosphate_C6H14NO8P + acetate_C2H4O2 | cytosol | 3.5.1.25 | Pc22g10010 | -
r0323: D-glucosamine-6-phosphate aminohydrolase (ketol isomerizing) | H2O_H2O + D-glucosamine 6-phosphate_C6H14NO8P => NH3_H3N + beta-D-fructofuranose 6-phosphate_C6H13O9P | cytosol | 3.5.99.6 | Pc22g10040 | -
r0331: acetyl-CoA:D-glucosamine-6-phosphate N-acetyltransferase | D-glucosamine 6-phosphate_C6H14NO8P + acetyl-CoA_C23H38N7O17P3S <=> coenzyme A_C21H36N7O16P3S + N-acetyl-D-glucosamine 6-phosphate_C8H16NO9P | cytosol | 2.3.1.4 | Pc22g23800 | -
r0326: chitin amidohydrolase | chitin_C8H13NO5 + H2O_H2O => acetate_C2H4O2 + chitosan_C6H11NO4 | extracellular | 3.5.1.41 | Pc20g02200 | -
r0332: chitosan N-acetylglucosaminohydrolase | H2O_H2O + chitosan_C6H11NO4 => D-glucosamine_C6H13NO5 | extracellular | 3.2.1.132 | Pc12g07820 | -
r0315: UTP:N-acetyl-alpha-D-glucosamine-1-phosphate uridylyltransferase | UTP_C9H15N2O15P3 + N-acetyl-D-glucosamine 1-phosphate_C8H16NO9P <=> UDP-N-acetyl-D-glucosamine_C17H27N3O17P2 + diphosphate_H4O7P2 | cytosol | 2.7.7.23 | Pc21g11950 | -
r0325: UDP-N-acetyl-D-glucosamine:chitin-4-beta-N-acetylglucosaminyl-transferase | UDP-N-acetyl-D-glucosamine_C17H27N3O17P2 => chitin_C8H13NO5 + UDP_C9H14N2O12P2 | cytosol | 2.4.1.16 | - | -
r0320: [1,4-(N-Acetyl-beta-D-glucosaminyl)]n glycanohydrolase | H2O_H2O + chitin_C8H13NO5 => N-acetyl-D-glucosamine_C8H15NO6 | cytosol | 3.2.1.14 | - | -
r0330: N-acetyl-D-glucosamine amidohydrolase | H2O_H2O + N-acetyl-D-glucosamine_C8H15NO6 => D-glucosamine_C6H13NO5 + acetate_C2H4O2 | cytosol | 3.5.1.33 | Pc21g23600 | -
r0324: ATP:D-glucosamine 6-phosphotransferase | ATP_C10H16N5O13P3 + D-glucosamine_C6H13NO5 => D-glucosamine 6-phosphate_C6H14NO8P + ADP_C10H15N5O10P2 | cytosol | 2.7.1.1 | ((Pc20g13040 or Pc22g08480) or Pc21g02550) or Pc21g20770 | -
r0333: ATP:N-acetyl-D-glucosamine 6-phosphotransferase | ATP_C10H16N5O13P3 + N-acetyl-D-glucosamine_C8H15NO6 => N-acetyl-D-glucosamine 6-phosphate_C8H16NO9P + ADP_C10H15N5O10P2 | cytosol | 2.7.1.59 | Pc12g13200 | -
r0327: chitin amidohydrolase | H2O_H2O + chitin_C8H13NO5 => chitosan_C6H11NO4 + acetate_C2H4O2 | cytosol | 3.5.1.41 | Pc20g02200 | -
r0318: chitinase | H2O_H2O + 2 chitin_C8H13NO5 => chitobiose_C16H28N2O11 | cytosol | 3.2.1.14 | - | -
r0316: chitobiose N-acetylglucosaminohydrolase | H2O_H2O + chitobiose_C16H28N2O11 => 2 N-acetyl-D-glucosamine_C8H15NO6 | cytosol | 3.2.1.52 | Pc22g10060 | -
r0319: chitinase | 2 chitin_C8H13NO5 + H2O_H2O => chitobiose_C16H28N2O11 | extracellular | 3.2.1.14 | Pc13g00130 or Pc13g09520 | -
r0317: chitobiose N-acetylglucosaminohydrolase | chitobiose_C16H28N2O11 + H2O_H2O => 2 N-acetyl-D-glucosamine_C8H15NO6 | extracellular | 3.2.1.52 | Pc20g10360 | -

Genes: Pc13g00130, Pc13g09520, Pc12g16040, Pc20g02200, Pc20g13040, Pc22g08480, Pc21g02550, Pc21g20770, Pc22g10010, Pc22g10040, Pc21g23600, Pc22g23800, Pc12g07820, Pc12g13200, Pc21g11950, Pc22g10060, Pc20g10360